Organism: Parabacteroides distasonis (strain ATCC 8503 / DSM 20701 / CIP 104284 / JCM 5825 / NCTC 11152)

Sub-pathway: chorismate from D-erythrose 4-phosphate and phosphoenolpyruvate
Step 2 of 7: 3-dehydroquinate synthase, gene aroB (BDI_2542), UniProt A6LEZ7, EC 4.2.3.4
  7-phospho-2-dehydro-3-deoxy-D-arabino-heptonate = 3-dehydroquinate + phosphate [RHEA:21968]
  Cofactors: NAD(+), Co(2+), Zn(2+)
  Location: Cytoplasm
  Function: Catalyzes the conversion of 3-deoxy-D-arabino-heptulosonate 7-phosphate (DAHP) to dehydroquinate (DHQ).
  Evidence for the pathway: by similarity
Step 5 of 7: Shikimate kinase, gene aroK (BDI_2809), UniProt A6LFQ8, EC 2.7.1.71
  shikimate + ATP = 3-phosphoshikimate + ADP + H(+) [RHEA:13121]
  Cofactors: Mg(2+)
  Location: Cytoplasm
  Function: Catalyzes the specific phosphorylation of the 3-hydroxyl group of shikimic acid using ATP as a cosubstrate.
  Evidence for the pathway: by sequence model
Step 7 of 7: Chorismate synthase, gene aroC (BDI_2082), UniProt A6LDP9, EC 4.2.3.5
  5-O-(1-carboxyvinyl)-3-phosphoshikimate = chorismate + phosphate [RHEA:21020]
  Cofactors: FMNH2
  Function: Catalyzes the anti-1,4-elimination of the C-3 phosphate and the C-6 proR hydrogen from 5-enolpyruvylshikimate-3-phosphate (EPSP) to yield chorismate, which is the branch point compound that serves as the starting substrate for the three terminal pathways of aromatic amino acid biosynthesis. This reaction introduces a second double bond into the aromatic ring system.
  Evidence for the pathway: by sequence model

Pathway: chorismate biosynthesis (metabolic intermediate biosynthesis) in Parabacteroides distasonis (strain ATCC 8503 / DSM 20701 / CIP 104284 / JCM 5825 / NCTC 11152).
